Pathway figure: Mechanism of degradation of alizarin red by a white-rot fungus Trametes gibbosa
Paper: The mechanism of degradation of alizarin red by a white-rot fungus Trametes gibbosa. Jian Zhang, et al. BMC Biotechnol. 2021;21:64. PMC8570020, F4

Caption: L. gibbosa DEG transcriptional changes in the AR metabolic pathway. The enzymes in response to AR are represented in orange boxes, whereas the other metabolites are in grey boxes. For enzyme reactions, the arrows between two metabolites represent the directions of catalytic reactions. The expression patterns over the five time points of the genes encoding corresponding enzyme(s) are given above or under the arrows (based on the CK expression of each gene, set to 0). AR2 and AR3 represent metabolite production of AR under enzymatic action
